# L-Altrosamine
KEGG compound C21035
Also called: 2-Amino-2-deoxy-L-altropyranose

## Properties
  Formula: C6H13NO5
  Exact mass: 179.0794
  Mol weight: 179.17

## Cross-references
  PubChem: 254816260
